Pathway figure: Schematic illustrations of AMSC-EV and HUMSC-EV repairments on photoaging in vitro and in vivo via regulation of the TIMP1/Notch pathway (Created with BioRender
Paper: Human adipose and umbilical cord mesenchymal stem cell-derived extracellular vesicles mitigate photoaging via TIMP1/Notch1. Huan Zhang, et al. Signal Transduct Target Ther. 2024;9(NA). PMC11522688, F9
Candidate Homo sapiens genes, from OCR of the figure and alias matching: TIMP1, MSC, NOTCH1, ADAM10, HES1, MICE, SIRT1

Caption: Schematic illustrations of AMSC-EV and HUMSC-EV repairments on photoaging in vitro and in vivo via regulation of the TIMP1/Notch pathway (Created with BioRender.com). AMSC-EV and HUMSC-EV improve photoaging in UVB-irradiated nude mice, HaCaTs, HKCs, HDFs, and T-Skin models through anti-inflammatory effects, ECM remodeling, and anti-senescence properties. Mechanistically, proteomic analysis revealed that TIMP1 is highly expressed in both AMSC-EV and HUMSC-EV and exerts similar effects to MSC-EV. TIMP1 inhibits MMPs, thereby altering extracellular matrix remodeling. Additionally, TIMP1 downregulates the activated Notch pathway and inhibits its downstream targets Hes1, P16, P21, and P53
